NDUFA10 (Homo sapiens): relations recorded in Comparative Toxicogenomics Database
This database curates links between chemicals and genes. Its gene-to-gene pairs are inferred by rule, often only because both genes are linked to the same chemical, so the cited papers may not show a direct effect.

NDUFA10 has its state changed by AQP7 [PMID 11972053, 32406909]; AQP9 [PMID 11972053, 19341753, 32406909]; AS3MT [PMID 28537708, 32406909]; CTSL [PMID 23968587, 32406909]; GSTO1 [PMID 16930657, 32406909]; PNP [PMID 12928150, 19248796, 32406909]; SLCO1B1 [PMID 16479312, 32406909].
NDUFA10 is affected by 4,4'-sulfonyldiphenol [PMID 31945527]; 4-hydroxyphenyl retinamide [PMID 16570282]; 5-fluorouracil [PMID 15585135, 16803524]; Arsenic Trioxide [PMID 22521957]; Bisphenol B [PMID 34186270]; aflatoxin B1 [PMID 30157460]; all-trans-retinoic acid [PMID 33167477]; arsenite(3-) [PMID 32406909]; benzo[a]pyrene [PMID 27901495]; benzo[e]pyrene [PMID 30157460]; bisphenol A [PMID 31601247, 33670352, 37567409]; bisphenol F [PMID 31601247, 34186270]; clothianidin [PMID 31626844]; cocaine [PMID 19393250]; copper(II) sulfate [PMID 19549813]; cyclosporin A [PMID 20106945]; diethylstilbestrol [PMID 36621641]; doxorubicin [PMID 29385562, 29803840]; fulvestrant [PMID 31601247]; ivermectin [PMID 32959892]; methapyrilene [PMID 30157460]; methotrexate [PMID 24736981]; niclosamide [PMID 22576131]; ochratoxin A [PMID 17316727]; paracetamol [PMID 22230336, 29067470].
NDUFA10 is affected by perfluorooctanoic acid [PMID 26879310]; rotenone [PMID 18191903].
NDUFA10 is in a complex with G3BP1.